Compound: Coumaryl acetate
KEGG compound C20465

[Properties]
* Formula: C11H12O3
* Exact mass: 192.0786
* Mol weight: 192.21

[Reactions]
* Coumaryl acetate + NADPH + H+ <=> Chavicol + NADP+ + Acetate (R10249, EC 1.1.1.318)
* 4-Coumaryl alcohol + Acetyl-CoA <=> Coumaryl acetate + CoA (R10254, EC 2.3.1.-)
* Coumaryl acetate + NADPH + H+ <=> Isochavicol + Acetate + NADP+ (R10289, EC 1.1.1.319)

[Pathways]
* Phenylpropanoid biosynthesis (map00940)
* Biosynthesis of secondary metabolites (map01110)

[Cross-references]
* PubChem: 163312202
